Relations of Homo sapiens cholest-4-en-3-one in HumanCyc, through Pathway Commons
Pathway Commons derived these pairs by rule from the database's reactions. Any PMIDs belong to those reactions, and may not test the pair.

cholest-4-en-3-one is produced from 5beta-cholestan-3-one.
cholest-4-en-3-one is used to produce 5alpha-cholestan-3-one.